Caption: Schematic representation of the role of small catalytic amounts of external cytochrome c for transferring electrons from cytosol into mitochondria via enzymatic (OMM Cyb5R3-dependent) (A) and non-enzymatic (ascorbate-dependent) pathways (B) [according to data described in La Piana et al. [, , , ]]. The authors have suggested that in physiological conditions, cytochrome c might be transferred in a very limited amount outside the mitochondria so as to promote the activation of Cyb5R3-dependent electron transport pathway. The process is highly dependent on induction of contact sites in the outer and inner mitochondrial membranes (membrane remodeling), as well as on inhibitors of VDAC1. The activity of this Cyb5R3/VDAC1-dependent system becomes functional in removing the excess cytosolic NADH and is essential for cell survival under impairment of the ETC at the level of one of the first respiratory complexes. Since the Cyb5R3-catalyzed electron transfer generates an electrochemical membrane potential associated with the activity of the cytochrome oxidase, it represents an additional pathway for providing energy to cells. This aspect is essential for the cells in which oxidative phosphorylation activity is not properly supported by the respiratory chain. Such phenomenon is observed in cancer cells. (B) The same authors also demonstrate a non-enzymatic induction of this alternative pathway for ATP synthesis in mitochondria). They added ascorbate (instead of NADH) and small catalytic amounts of external cytochrome c to intact mitochondria and detected oxygen uptake, accompanied by cytochrome c reduction and ascorbate oxidation. These processes are dependent on Complex IV and induction of contact sites in mitochondrial membrane, and are sensitive to inhibitors of VDAC1.AFR – ascorbate free radical; DH – NAD-dependent cytosolic dehydrogenases; ETC – electron-transport chain; OMM – outer mitochondrial membrane; S – oxidized substrate; SH2 – reduced substrate; VDAC1 – voltage-dependent anion channel 1.
Paper: New potential biomarker for stratification of patients for pharmacological vitamin C in adjuvant settings of cancer therapy. Rumiana Bakalova, et al. Redox Biol. 2020 Jan;28:101357. PMC6920102, Fig. 2
Pathway figure: New potential biomarker for stratification of patients for pharmacological vitamin C in adjuvant settings of cancer therapy
